# probable transcriptional regulator (PA0279); also called ydfF

Organism: Pseudomonas aeruginosa PAO1
Location: Unknown
General function: regulation of transcription, DNA-templated
Specific function: sequence-specific DNA binding transcription factor activity

## Gene Ontology
Function: sequence-specific DNA binding transcription factor activity
Process: regulation of transcription, DNA-templated